# cyclin-dependent kinase inhibitor 1C
KEGG ortholog K09993
Symbol: CDKN1C, P57, KIP2

[Pathways]
- Cell cycle (map04110)

[Diseases]
- Adrenal carcinoma (H00033)
- Beckwith-Wiedemann syndrome (H00713)
- IMAGE syndrome (H02319)

[Genes in model organisms]
- Homo sapiens (human): CDKN1C
- Mus musculus (house mouse): Cdkn1c
- Caenorhabditis elegans (nematode): cki-1
- Rattus norvegicus (rat): Cdkn1c
- Danio rerio (zebrafish): cdkn1cb, cdkn1ca

[Cross-references]
- GO: 0004861

[References]
- Pateras IS et al. p57KIP2: "Kip"ing the cell under control. Mol Cancer Res 7:1902-19 (2009) doi:10.1158/1541-7786.MCR-09-0317
